Organism: Shewanella putrefaciens (strain CN-32 / ATCC BAA-453)

Sub-pathway: biotin from 7,8-diaminononanoate
Step 2 of 2: Biotin synthase, gene bioB (Sputcn32_2345), UniProt A4Y7Y3, EC 2.8.1.6
  (4R,5S)-dethiobiotin + (sulfur carrier)-SH + 2 reduced [2Fe-2S]-[ferredoxin] + 2 S-adenosyl-L-methionine = (sulfur carrier)-H + biotin + 2 5'-deoxyadenosine + 2 L-methionine + 2 oxidized [2Fe-2S]-[ferredoxin] [RHEA:22060]
  Cofactors: [4Fe-4S] cluster, [2Fe-2S] cluster
  Evidence for the pathway: by sequence model

Pathway: biotin biosynthesis (cofactor biosynthesis) in Shewanella putrefaciens (strain CN-32 / ATCC BAA-453).
